Regulated entity: RBM39
Type: protein
Organism: Homo sapiens
Identifier: Q14498
Protein name: RNA-binding protein 39

Curated causal relations that act on it:
- ABL1 (Tyrosine-protein kinase ABL1) up-regulates the activity of RBM39 by phosphorylation at Tyr99 (RGRYRSPySGPKFNS), Tyr95 (DRRFRGRyRSPYSGP).
  Evidence (PMID 27018250; Homo sapiens, HEK-293 cell): In this paper, we report that RBM39 interacts with the nonreceptor tyrosine kinase c-Abl. Both the Src homology (SH) 2 and SH3 domains of c-Abl interact with RBM39. The major tyrosine phosphorylation sites on RBM39 that are phosphorylated by c-Abl are Y95 and Y99, as demonstrated by liquid chromatography coupled with tandem mass spectrometry (LC/MS/MS) and mutational analysis. c-Abl was shown boost the transcriptional coactivation activity of RBM39 for ERα and PRβ in a tyrosine kinase-dependent manner.
- DCAF15 (DDB1- and CUL4-associated factor 15) destabilizes RBM39 by polyubiquitination.
  Evidence (PMID 31819272; Homo sapiens, HCT-116 cell): Indisulam promotes an interaction between RBM39 and the DCAF15 E3 ligase substrate receptor, leading to RBM39 ubiquitination and proteasome-mediated degradation.